Ortholog: Straboviridae homing endonuclease
KEGG ortholog K27664

## Functional classification
KEGG Orthology (KO) > Not Included in Pathway or Brite > Unclassified: genetic information processing > Viral proteins
